Organism: Lactobacillaceae
Source: RegPrecise 3
Regulator type: RNA regulatory element
Genomes: Leuconostoc mesenteroides subsp. mesenteroides ATCC 8293 (1 genes); Oenococcus oeni PSU-1 (1 genes); Lactobacillus plantarum WCFS1 (2 genes); Lactobacillus johnsonii NCC 533 (3 genes); Lactobacillus acidophilus NCFM (6 genes); Pediococcus pentosaceus ATCC 25745 (1 genes); Lactobacillus sakei subsp. sakei 23K (1 genes); Lactobacillus delbrueckii subsp. bulgaricus ATCC BAA-365 (1 genes); Lactobacillus casei ATCC 334 (1 genes); Lactobacillus fermentum IFO 3956 (2 genes); Lactobacillus salivarius subsp. salivarius UCC118 (2 genes); Lactobacillus brevis ATCC 367 (3 genes); Lactobacillus helveticus DPC 4571 (2 genes); Lactobacillus reuteri JCM 1112 (2 genes); Lactobacillus rhamnosus GG (2 genes)

Regulated gene orthologs, most conserved first:
- ileS (Isoleucyl-tRNA synthetase (EC 6.1.1.5)): 15 of 15 genomes (LEUM_1487, OEOE_1139, lp_2187, LJ0980, LBA0817, PEPE_1179, LSA0756, LBUL_0681, LSEI_1280, LAF_0582, LSL_1042, LVIS_1441, lhv_0863, LAR_0578, LGG_01291)
- brnQ (Branched-chain amino acid transport system carrier protein): 8 of 15 genomes (lp_3466, LJ1137, LBA1036, LSL_1636, LVIS_2122, lhv_1189, LAR_1696, LGG_00575)
- oppA (Oligopeptide ABC transporter, periplasmic oligopeptide-binding protein OppA (TC 3.A.1.5.1)): 3 of 15 genomes (LJ1574, LBA1216, LVIS_0011)
- ilvE (Branched-chain amino acid aminotransferase (EC 2.6.1.42)): 1 of 15 genomes (LAF_0922)

Regulog: T-box(Ile) - Lactobacillaceae
Biological process: Amino acid metabolism
Effector: Ile-tRNA
Regulator family: RF00230
